Relations of Homo sapiens MARCHF4 in Comparative Toxicogenomics Database, through Pathway Commons
Gene-to-gene relations here were derived automatically, often by joining two papers through a shared chemical. They need not mean that one gene acts on the other.

MARCHF4 has its expression controlled by INS [PMID 28628672]; TGFB1 [PMID 30165855].
MARCHF4 is affected by 17beta-estradiol [PMID 30165855]; 2-palmitoylglycerol [PMID 37199045]; 3-isobutyl-1-methyl-7H-xanthine [PMID 28628672]; Arsenic Trioxide [PMID 20458559]; BKM120 [PMID 36139627]; CGP 52608 [PMID 28238834]; N(alpha)-methyl-L-tryptophan [PMID 31054353]; Resveratrol [PMID 23557933]; acrylamide [PMID 32763439]; aflatoxin B1 [PMID 27153756, 30157460]; aldehyde [PMID 25014914]; aristolochic acid A [PMID 33212167]; benzo[a]pyrene [PMID 27901495]; bis(2-ethylhexyl) phthalate [PMID 31163220]; bisphenol A [PMID 27685785, 28628672, 29718440]; butanal [PMID 26079696]; cisplatin [PMID 27392435]; crocidolite asbestos [PMID 18687144]; dexamethasone [PMID 28628672]; formaldehyde [PMID 28937961]; indometacin [PMID 28628672]; pentanal [PMID 26079696]; phenobarbital [PMID 19084549]; poly(ethylene glycol) [PMID 24888373]; propanal [PMID 26079696].
MARCHF4 is affected by silicon dioxide [PMID 25895662]; sotorasib [PMID 36139627]; thapsigargin [PMID 22378314]; trametinib [PMID 36139627]; trichostatin A [PMID 26705709]; tunicamycin [PMID 22378314]; valproic acid [PMID 23179753, 28001369].
MARCHF4 is in a complex with RORA.